hsa-miR-6853-5p
Homo sapiens, miRTarBase

Content: experimentally tested microRNA to target interactions; genes are those of the organism named

Weak evidence from HITS-CLIP, PMID 23824327 (1):
ATP5F1A

Weak evidence from PAR-CLIP, PMID 20371350 (4):
RUNX1, SKI, SOX4, TRIM29

Weak evidence from PAR-CLIP, PMID 21572407 (3):
DHCR7 HSPA4L ZNF598

Weak evidence from PAR-CLIP, PMID 23446348 (5):
- SLC2A3 (solute carrier family 2 member 3)
- DARS2 (aspartyl-tRNA synthetase 2, mitochondrial)
- ANKRD52 (ankyrin repeat domain 52)
- FAM89A (family with sequence similarity 89 member A)
- CCL5 (C-C motif chemokine ligand 5)

Weak evidence from PAR-CLIP, PMID 23592263 (12):
- WWP2 (WW domain containing E3 ubiquitin protein ligase 2)
- QSOX2 (quiescin sulfhydryl oxidase 2)
- SLC11A1 (solute carrier family 11 member 1)
- THSD4 (thrombospondin type 1 domain containing 4)
- FXYD1 (FXYD domain containing ion transport regulator 1)
- AIP (AHR interacting HSP90 co-chaperone)
- MAPK1 (mitogen-activated protein kinase 1)
- ADISSP (adipose secreted signaling protein)
- NFIC (nuclear factor I C)
- CCNF (cyclin F)
- BCR (BCR activator of RhoGEF and GTPase)
- WDR81 (WD repeat domain 81)

Weak evidence from PAR-CLIP, PMID 26701625 (9):
MAP2K7 NAB2 SLC7A5 CAMTA2 MCM5 COLGALT1 PHOSPHO1 LMNB2 NPTXR
